Organisms with evidence: Arabidopsis thaliana colInferred from experiment [Delatte05], Chlamydomonas reinhardtii, Hordeum vulgare, Manihot esculenta, Nicotiana tabacum, Oryza sativa, Pisum sativum, Solanum tuberosum, Triticum aestivum, Zea mays
Source: MetaCyc

Steps:
1. β-D-fructofuranose 6-phosphate <=> α-D-glucose 6-phosphate (EC 5.3.1.9)
   enzyme: phosphoglucose isomerase [Arabidopsis thaliana], encoded by PGI1 (At4g24620); located in plastid
   enzyme: glucose-6-phosphate isomerase [Escherichia coli], encoded by pgi (b4025); inhibited by phosphoenolpyruvate (competitive), D-gluconate 6-phosphate; located in cytosol
   enzyme: phosphohexose isomerase, gene not recorded; inhibited by Hg2+, Ni2+, Sr2+, Zn2+, Cd2+, D-gluconate 6-phosphate (competitive), D-ribulose 5-phosphate (competitive), D-ribose 5-phosphate (competitive)
   enzyme: glucose-6-phosphate isomerase [Saccharomyces cerevisiae], encoded by PGI1 (YBR196C)
   enzyme: glucose-6-phosphate isomerase, gene not recorded (protein cytosolic glucose-6-phosphate isomerase)
   enzyme: glucose-6-phosphate isomerase [Spinacia oleracea], encoded by GPIS; located in cytoplasm
   enzyme: glucose-6-phosphate isomerase [Bifidobacterium bifidum], encoded by pgi
   enzyme: glucose-6-phosphate isomerase [Sulfolobus tokodaii], encoded by ST0242 (STK_02420)
   enzyme: glucose-6-phosphate isomerase [Lactobacillus fermentum], encoded by fruI (Q83XM3)
   enzyme: glucose-6-phosphate isomerase [Lactococcus lactis], encoded by pgi (LL2168)
   enzyme: glucose-6-phosphate isomerase [Homo sapiens], encoded by GPI (P06744)
   enzyme: glucose-6-phosphate isomerase [Mycoplasma pneumoniae], encoded by pgi (MPN_250); located in cytosol
   enzyme: glucose-6-phosphate isomerase [Giardia intestinalis], encoded by GL50803_9115 (E2RTY6)
   enzyme: glucose-6-phosphate isomerase [Pyrococcus furiosus], encoded by pgiA (PF0196)
   enzyme: glucose-6-phosphate isomerase [Thermotoga maritima], encoded by pgi (TM_1385)
   enzyme: glucose-6-phosphate isomerase [Mycobacterium tuberculosis], encoded by pgi (Rv0946c); located in inner membrane (sensu Actinobacteria), cytosol
2. D-glucopyranose 6-phosphate <=> α-D-glucopyranose 1-phosphate (EC 5.4.2.2)
   enzyme: phosphoglucomutase [Saccharomyces cerevisiae], encoded by PGM2 (YMR105C); inhibited by Li+
   enzyme: phosphoglucomutase [Homo sapiens], encoded by PGM2 (MSTP006)
   enzyme: phosphoglucomutase [Arabidopsis thaliana], encoded by PGM (At5g51820)
   enzyme: phosphoglucomutase [Saccharomyces cerevisiae], encoded by PGM1 (YKL127W)
   enzyme: α-phosphoglucomutase [Bacillus subtilis], encoded by pgcA (BSU09310)
   enzyme: phosphoglucomutase [Pseudomonas aeruginosa], encoded by algC (PA5322); cofactors: Mg2+
   enzyme: α-phosphoglucomutase, gene not recorded (protein StpPGM)
   enzyme: phosphoglucomutase [Homo sapiens], encoded by PGM2 (MSTP006); activated by Mg2+ (allosteric)
   enzyme: phosphoglucomutase [Escherichia coli], encoded by pgm (b0688); cofactors: Mg2+; activated by α-glucose 1,6-bisphosphate, L-cysteine; inhibited by acetyl-CoA (noncompetitive), GTP (noncompetitive), Be2+, p-chloromercuribenzoate, α-glucose 1,6-bisphosphate (competitive), Mn2+, Fe2+, dTDP (noncompetitive), α-D-glucopyranose 1-phosphate (competitive), Cu+, coenzyme A (noncompetitive), Al3+; located in cytosol
   enzyme: phosphoglucomutase [Mycobacterium tuberculosis], encoded by pgmA (I6Y2G3); inhibited by β-D-fructose 2,6-bisphosphate (competitive); located in cytosol
   enzyme: phosphoglucomutase [Homo sapiens], encoded by PGM1 (P36871); cofactors: Mg2+; located in cytoplasm
   enzyme: phosphoglucomutase [Bifidobacterium longum], encoded by pgmA
   enzyme: phosphoglucomutase [Lactococcus lactis], encoded by pgmA
   enzyme: phosphoglucomutase [Solanum tuberosum], encoded by pgm II
   enzyme: phosphoglucomutase [Yersinia enterocolitica (type O:8)], encoded by pgm (A1JQP9)
3. H+ + α-D-glucopyranose 1-phosphate + ATP => ADP-α-D-glucose + diphosphate (EC 2.7.7.27)
   enzyme: glucose 1-phosphate adenylyltransferase [Synechocystis sp. PCC 6803], encoded by glgC (slr1176)
   enzyme: ADP-glucose pyrophosphorylase, gene not recorded (protein ADP-glucose pyrophosphorylase small subunit + ADP-glucose pyrophosphorylase); activated by 3-phospho-D-glycerate (allosteric); inhibited by phosphate (allosteric)
   enzyme: ADP-glucose pyrophosphorylase [Arabidopsis thaliana], encoded by ApL1 (At5g19220) + ApS1 (At5g48300); activated by 3-phospho-D-glycerate (allosteric); inhibited by phosphate (allosteric)
   enzyme: glucose-1-phosphate adenylyltransferase [Escherichia coli], encoded by glgC (b3430); cofactors: Mg2+; activated by β-D-fructose 1,6-bisphosphate (allosteric), pyruvate, pyridoxal 5'-phosphate, hexanediol 1,6-bisphosphate (allosteric); inhibited by AMP (allosteric), diphosphate; located in cytosol
   enzyme: glucose-1-phosphate adenylyltransferase [Mycobacterium tuberculosis], encoded by glgC (Rv1213); cofactors: Mg2+; located in cytosol
   enzyme: ADP-glucose pyrophosphorylase [Chlamydomonas reinhardtii], encoded by STA6 (Q9LLL6)
   enzyme: ADP-glucose pyrophosphorylase [Chlamydomonas reinhardtii], encoded by STA1 (A8HS14); activated by 3-phospho-D-glycerate (allosteric)
   enzyme: ADP-glucose pyrophosphorylase [Chlamydomonas reinhardtii], encoded by STA6 (Q9LLL6) + STA1 (A8HS14); activated by 3-phospho-D-glycerate; inhibited by phosphate
   enzyme: glucose-1-phosphate adenylyltransferase [Solanum tuberosum], encoded by STGLL, STGLS
4. ADP-α-D-glucose + a (1→4)-α-D-glucan <=> ADP + a (1→4)-α-D-glucan (EC 2.4.1.21)
   enzyme: glycogen synthase [Escherichia coli], encoded by glgA (b3429); inhibited by ADP (competitive); located in cytosol
   enzyme: starch synthase, gene not recorded (protein starch synthase I)
   enzyme: starch synthase [Arabidopsis thaliana], encoded by SS1 (At5g24300); located in chloroplast stroma
   enzyme: starch synthase [Chlamydomonas reinhardtii], encoded by STA3 (Q4U1D9)
   enzyme: starch synthase [Solanum tuberosum], encoded by potato starch synthase III (Q43846)
   enzyme: glycogen synthase [Solanum tuberosum], encoded by potato starch synthase I
5. a (1→4)-α-D-glucan => a (1,6)-α-D-glucosyl-(1,4)-α-glucan (EC 2.4.1.18)
   enzyme: 1,4-alpha-glucan branching enzyme [Arabidopsis thaliana], encoded by SBE2.2 (At5g03650); located in chloroplast stroma
   enzyme: starch branching enzyme [Solanum tuberosum], encoded by SBEII, SBEI (P30924)
6. a (1,6)-α-D-glucosyl-(1,4)-α-glucan + H2O => a malto-oligosaccharide + a (1,6)-α-D-glucosyl-(1,4)-α-glucan (EC 3.2.1.68)
   enzyme: isoamylase [Chlamydomonas reinhardtii], encoded by STA7 (Q7X8Q2); located in chloroplast
   enzyme: isoamylase [Arabidopsis thaliana], encoded by ISA2 (At1g03310), ISA1; located in chloroplast
   enzyme: isoamylase, gene not recorded (protein isoamylase catalytic subunit)
7. a (1,6)-α-D-glucosyl-(1,4)-α-glucan => amylopectin
   no enzyme is linked to this step in the database
8. ADP-α-D-glucose + a (1→4)-α-D-glucan => ADP + α-amylose (EC 2.4.1.242)
   enzyme: granule-bound starch synthase I [Chlamydomonas reinhardtii], encoded by STA2 (O64925)
   enzyme: granule-bound starch synthase I, gene not recorded
   enzyme: granule-bound starch synthase I [Arabidopsis thaliana], encoded by GBSS1; located in plastid
   follows step 4
9. α-amylose => amylopectin (EC 2.4.1.18)
   no enzyme is linked to this step in the database
10. amylopectin + α-amylose => starch
   no enzyme is linked to this step in the database
   follows step 8, 7

Genes (36): PGI1, pgi, GPIS, ST0242, fruI, GPI, GL50803_9115, pgiA, PGM2, PGM, PGM1, pgcA, algC, pgm, pgmA, pgm II, glgC, ApL1, ApS1, STA6, STA1, STGLL, STGLS, glgA, SS1, STA3, potato starch synthase III, potato starch synthase I, SBE2.2, SBEII, SBEI, STA7, ISA2, ISA1, STA2, GBSS1

This is the pathway starch biosynthesis

Identifier: PWY-622
Pathway class: Glycogen and Starch Biosynthesis
Linked pathways: 3-phospho-D-glycerate -> Calvin-Benson-Bassham cycle; β-D-fructofuranose 6-phosphate -> Calvin-Benson-Bassham cycle; starch -> starch degradation II
Expected taxonomic range: Rhodophyta; Cyanobacteriota; Viridiplantae
Key reactions: starch branching enzyme; granule-bound starch synthase I
References: PMID 14502990, 21220783, 9730163, 15743447, 18400487, 12175798, 10229577, 12239416, 15695453, 21185717, 12179957, 23393426, 10929100, 18815382, 11208806, 15173560, 20192737

Summary:
General Background

Starch and glycogen, megadalton-sized glucose polymers, are the major reservoir of readily available energy and carbon compounds in most living organisms, ranging from archaea, eubacteria and yeasts, up to higher eukaryotes including plants and animals [PMID 20192737, 21185717]. Only parasites seem to lack enzymes for the metabolism of these compounds [PMID 12175798].

The structure of starch in higher plants differs from that of its counterpart a glycogen in animals and bacteria. Starch is a complex α-glucan that can be very difficult to adequately describe. Starch contains at least two different major sub-classes of α-glucans: amylose and amylopectin. Amylose contains up to several thousand α-glucosyl units linked almost exclusively in α(1->4) linkage with very few branches of α(1->6) linkage. Amylopectin, on the other hand is a much more branched molecule with many α(1->6) linkages and contains up to several million glucosyl residues. At least twelve different types of starch with different branching patterns and chain lengths have been reported [Robyt13]. To further complicate the situation, starch can appears in different crystalline and soluble forms which are difficult to define and depict using standard chemical structures.

It has been reported that cyanobacteria synthesize glycogen while red algae produce floridean-starch with structure that is intermediate between starch and glycogen, and that green algae accumulate amylopectin-like polysaccharides. However, some cyanobacteria (classified into group 5 by Honda et al [PMID 10229577] have distinct α-polyglucans (which were designated as semi-amylopectin), making them a transition point between glycogen and starch biosynthesis [PMID 15695453].

About This Pathway

Starch is synthesized in plastids, including chloroplasts in photosynthetic tissues and amyloplasts in non-photosynthetic tissues such as seeds, roots, and tubers. Starch synthesized in chloroplasts of photosynthetic tissues is degraded to maltose and glucose during the dark period (see starch degradation II). These sugars are exported to the cytosol and used in sucrose synthesis. Sucrose can be readily transported to non-photosynthetic tissues to support plant growth or for starch synthesis in amyloplasts.

The starch biosynthesis pathway depicted here includes both chloroplast and amyloplast pathways. The starting point for the chloroplast pathway is fructose-6-phosphate, a product of photosynthetic carbon fixation. The starting point for amyloplast pathway is glucose-1-phosphate, a product of sucrose degradation. Studies from potato, pea, and maize indicate that glucose-6-phosphate, in addition to glucose-1-phosphate, can be imported into the amyloplast and can serve as the starting point for starch biosynthesis [PMID 10929100].

The role of plastidial α-phosphorylase enzymes ( 2.4.1.1) in starch biosynthesis remain controversial and may differ between species [PMID 23393426]. For example, mutations in the PHS1 gene of Arabidopsis have no effect on starch biosynthesis [PMID 15173560].

Following the initial production of ADP-α-D-glucose, starch biosynthesis appears to involve reactions catalyzed by at least three classes of enzymes, i.e. starch synthases, starch branching enzymes and starch debranching enzymes [Ball09a]. However, the exact steps involved and the order in which they are required for the formation of different types of starch may differ between species and even between different types of cells within the same species [PMID 15743447].

There is also evidence that Chlamydomonas reinhardtii might involve an additional enzyme in starch biosynthesis, namely, a disproportionating enzyme, DPE1. However the corresponding enzyme, DPE1 in Arabidopsis has been shown to play a part in starch degradation instead [PMID 23393426].

Developing a better understanding of starch biosynthesis and its regulation is an active area of research.
